Pathway: Metabolic pathways (part 8 of 40)
KEGG reference pathway map01100

Pentose bisphosphate pathway (nucleoside degradation), archaea, nucleoside/NMP => 3-PGA/glycerone phosphate (module M00968):
Step 10: D-Ribulose 1-phosphate <=> Glycerone phosphate. Reaction R12696: D-Ribulose 1-phosphate <=> Glycerone phosphate + Glycolaldehyde [EC 4.1.2.17, 4.1.2.-]. Catalysed by L-fuculose-phosphate aldolase (fucA, K01628); ribulose 1-phosphate aldolase (K01636).

Riboflavin biosynthesis, plants and bacteria, GTP => riboflavin/FMN/FAD (module M00125):
Step 1: GTP <=> 2,5-Diamino-6-(5-phospho-D-ribosylamino)pyrimidin-4(3H)-one. Reaction R00425: GTP + 4 H2O <=> Formate + 2,5-Diamino-6-(5-phospho-D-ribosylamino)pyrimidin-4(3H)-one + 2 Orthophosphate [EC 3.5.4.25]. Catalysed by GTP cyclohydrolase II (ribA, RIB1, K01497); 3,4-dihydroxy 2-butanone 4-phosphate synthase / GTP cyclohydrolase II (ribBA, K14652).
Step 2: 2,5-Diamino-6-(5-phospho-D-ribosylamino)pyrimidin-4(3H)-one <=> 5-Amino-6-(5'-phosphoribosylamino)uracil. Reaction R03459: 2,5-Diamino-6-(5-phospho-D-ribosylamino)pyrimidin-4(3H)-one + H2O <=> 5-Amino-6-(5'-phosphoribosylamino)uracil + Ammonia [EC 3.5.4.26]. Catalysed by diaminohydroxyphosphoribosylaminopyrimidine deaminase (ribD1, K01498); diaminohydroxyphosphoribosylaminopyrimidine deaminase / 5-amino-6-(5-phosphoribosylamino)uracil reductase (ribD, K11752).
Step 3: 5-Amino-6-(5'-phosphoribosylamino)uracil <=> 5-Amino-6-(5'-phospho-D-ribitylamino)uracil. Reaction R03458: 5-Amino-6-(5'-phospho-D-ribitylamino)uracil + NADP+ <=> 5-Amino-6-(5'-phosphoribosylamino)uracil + NADPH + H+ [EC 1.1.1.193]. Catalysed by 5-amino-6-(5-phosphoribosylamino)uracil reductase (ribD2, K00082); diaminohydroxyphosphoribosylaminopyrimidine deaminase / 5-amino-6-(5-phosphoribosylamino)uracil reductase (ribD, K11752).
Step 4: 5-Amino-6-(5'-phospho-D-ribitylamino)uracil <=> 5-Amino-6-(1-D-ribitylamino)uracil. Reaction R07280: 5-Amino-6-(5'-phospho-D-ribitylamino)uracil + H2O <=> 5-Amino-6-(1-D-ribitylamino)uracil + Orthophosphate [EC 3.1.3.104]. Catalysed by FMN hydrolase / 5-amino-6-(5-phospho-D-ribitylamino)uracil phosphatase (FHY1, K20860); FMN hydrolase / 5-amino-6-(5-phospho-D-ribitylamino)uracil phosphatase (ybjI, K20861); FMN hydrolase / 5-amino-6-(5-phospho-D-ribitylamino)uracil phosphatase (yigB, K20862); 5-amino-6-(5-phospho-D-ribitylamino)uracil phosphatase (K21063); 5-amino-6-(5-phospho-D-ribitylamino)uracil phosphatase (ycsE, yitU, K21064); 5-amino-6-(5-phospho-D-ribitylamino)uracil phosphatase (PYRP2, K22912).
Step 5: New starting compound: D-Ribulose 5-phosphate <=> L-3,4-Dihydroxybutan-2-one 4-phosphate. Reaction R07281: D-Ribulose 5-phosphate <=> L-3,4-Dihydroxybutan-2-one 4-phosphate + Formate [EC 4.1.99.12]. Catalysed by 3,4-dihydroxy 2-butanone 4-phosphate synthase (ribB, RIB3, K02858); 3,4-dihydroxy 2-butanone 4-phosphate synthase / GTP cyclohydrolase II (ribBA, K14652).
Step 6: 5-Amino-6-(1-D-ribitylamino)uracil + L-3,4-Dihydroxybutan-2-one 4-phosphate <=> 6,7-Dimethyl-8-(D-ribityl)lumazine. Reaction R04457: 5-Amino-6-(1-D-ribitylamino)uracil + L-3,4-Dihydroxybutan-2-one 4-phosphate <=> 6,7-Dimethyl-8-(D-ribityl)lumazine + 2 H2O + Orthophosphate [EC 2.5.1.78]. Catalysed by 6,7-dimethyl-8-ribityllumazine synthase (ribH, RIB4, K00794).
Step 7: 6,7-Dimethyl-8-(D-ribityl)lumazine <=> Riboflavin. Reaction R00066: 2 6,7-Dimethyl-8-(D-ribityl)lumazine <=> Riboflavin + 5-Amino-6-(1-D-ribitylamino)uracil [EC 2.5.1.9]. Catalysed by riboflavin synthase (ribE, RIB5, K00793).
Step 8: Riboflavin <=> FMN. Reaction R00549: ATP + Riboflavin <=> ADP + FMN [EC 2.7.1.26]. Catalysed by riboflavin kinase (RFK, FMN1, K00861); riboflavin kinase / FMN adenylyltransferase (ribF, K11753); riboflavin kinase / FMN hydrolase (FHY, K20884).
Step 9: FMN <=> FAD. Reaction R00161: ATP + FMN <=> Diphosphate + FAD [EC 2.7.7.2]. Catalysed by FAD synthetase (FLAD1, K00953); riboflavin kinase / FMN adenylyltransferase (ribF, K11753); FAD synthetase (ribL, K14656); FAD synthetase (RIBF, K22949).

Thiamine biosynthesis, prokaryotes, AIR (+ DXP/tyrosine) => TMP/TPP (module M00127):
Step 1: Sulfur-carrier protein <=> Adenylyl-[sulfur-carrier protein]. Reaction R07459: Sulfur-carrier protein + ATP <=> Adenylyl-[sulfur-carrier protein] + Diphosphate [EC 2.7.7.73, 2.7.7.80]. Catalysed by sulfur carrier protein ThiS adenylyltransferase (thiF, K03148).
Step 2: Adenylyl-[sulfur-carrier protein] <=> Thiocarboxy-[sulfur-carrier protein]. Reaction R07461: [Enzyme]-S-sulfanylcysteine + Adenylyl-[sulfur-carrier protein] + Reduced acceptor <=> AMP + Thiocarboxy-[sulfur-carrier protein] + [Enzyme]-cysteine + Acceptor [EC 2.8.1.11, 2.8.1.4]. Catalysed by tRNA uracil 4-sulfurtransferase (thiI, K03151).
Step 3: New starting compound: L-Tyrosine <=> Iminoglycine. Reaction R10246: L-Tyrosine + S-Adenosyl-L-methionine + Reduced acceptor <=> Iminoglycine + 4-Cresol + 5'-Deoxyadenosine + L-Methionine + Acceptor [EC 4.1.99.19]. Catalysed by 2-iminoacetate synthase (thiH, K03150).
Step 4: 1-Deoxy-D-xylulose 5-phosphate + Iminoglycine + Thiocarboxy-[sulfur-carrier protein] <=> 2-[(2R,5Z)-2-Carboxy-4-methylthiazol-5(2H)-ylidene]ethyl phosphate. Reaction R10247: 1-Deoxy-D-xylulose 5-phosphate + Iminoglycine + Thiocarboxy-[sulfur-carrier protein] <=> 2-[(2R,5Z)-2-Carboxy-4-methylthiazol-5(2H)-ylidene]ethyl phosphate + Sulfur-carrier protein + 2 H2O [EC 2.8.1.10]. Catalysed by thiazole synthase (thiG, K03149).
Step 5: Reaction R09977: 2-[(2R,5Z)-2-Carboxy-4-methylthiazol-5(2H)-ylidene]ethyl phosphate <=> 2-(2-Carboxy-4-methylthiazol-5-yl)ethyl phosphate [EC 5.3.99.10]. Catalysed by thiazole tautomerase (transcriptional regulator TenI) (tenI, K10810).
Step 6: New starting compound: Aminoimidazole ribotide <=> 4-Amino-2-methyl-5-(phosphooxymethyl)pyrimidine. Reaction R03472: Aminoimidazole ribotide + S-Adenosyl-L-methionine <=> 4-Amino-2-methyl-5-(phosphooxymethyl)pyrimidine + 5'-Deoxyadenosine + L-Methionine + Formate + CO [EC 4.1.99.17]. Catalysed by phosphomethylpyrimidine synthase (thiC, K03147).
Step 7: 4-Amino-2-methyl-5-(phosphooxymethyl)pyrimidine <=> 4-Amino-5-hydroxymethyl-2-methylpyrimidine diphosphate. Reaction R04509: ATP + 4-Amino-2-methyl-5-(phosphooxymethyl)pyrimidine <=> ADP + 4-Amino-5-hydroxymethyl-2-methylpyrimidine diphosphate [EC 2.7.4.7]. Catalysed by hydroxymethylpyrimidine/phosphomethylpyrimidine kinase / thiaminase (THI20, K00877); hydroxymethylpyrimidine/phosphomethylpyrimidine kinase (thiD, K00941); hydroxymethylpyrimidine kinase / phosphomethylpyrimidine kinase / thiamine-phosphate diphosphorylase (thiDE, K14153); hydroxymethylpyrimidine kinase / phosphomethylpyrimidine kinase / thiamine-phosphate diphosphorylase (thiDN, K21219).
Step 8: 4-Amino-5-hydroxymethyl-2-methylpyrimidine diphosphate + 2-(2-Carboxy-4-methylthiazol-5-yl)ethyl phosphate <=> Thiamin monophosphate. Reaction R10712: 4-Amino-5-hydroxymethyl-2-methylpyrimidine diphosphate + 2-(2-Carboxy-4-methylthiazol-5-yl)ethyl phosphate <=> Thiamin monophosphate + Diphosphate + CO2 [EC 2.5.1.3]. Catalysed by thiamine-phosphate pyrophosphorylase (thiE, K00788); hydroxymethylpyrimidine kinase / phosphomethylpyrimidine kinase / thiamine-phosphate diphosphorylase (thiDE, K14153); thiamine-phosphate diphosphorylase / hydroxyethylthiazole kinase (THI6, K14154); hydroxymethylpyrimidine kinase / phosphomethylpyrimidine kinase / thiamine-phosphate diphosphorylase (thiDN, K21219); thiamine-phosphate diphosphorylase (thiN, K21220).
Step 9: Thiamin monophosphate <=> Thiamin diphosphate. Reaction R00617: ATP + Thiamin monophosphate <=> ADP + Thiamin diphosphate [EC 2.7.4.16]. Catalysed by thiamine-monophosphate kinase (thiL, K00946).

GPI-anchor biosynthesis, core oligosaccharide (module M00065):
Step 1: 1-Phosphatidyl-D-myo-inositol <=> (GlcNAc)1 (Ino-P)1. Reaction R05916: UDP-N-acetyl-D-glucosamine + 1-Phosphatidyl-D-myo-inositol <=> UDP + G00143 [EC 2.4.1.198]. Catalysed by phosphatidylinositol N-acetylglucosaminyltransferase subunit A (PIGA, GPI3, K03857); phosphatidylinositol N-acetylglucosaminyltransferase subunit H (PIGH, GPI15, K03858); phosphatidylinositol N-acetylglucosaminyltransferase subunit C (PIGC, GPI2, K03859); phosphatidylinositol N-acetylglucosaminyltransferase subunit Q (PIGQ, GPI1, K03860); phosphatidylinositol N-acetylglucosaminyltransferase subunit P (PIGP, GPI19, K03861); dolichol phosphate-mannose biosynthesis regulatory protein (DPM2, K09658); phosphatidylinositol N-acetylglucosaminyltransferase subunit Y (PIGY, K11001); phosphatidylinositol N-acetylglucosaminyltransferase ERI1 subunit (ERI1, K11002).
Step 2: (GlcNAc)1 (Ino-P)1 <=> (GlcN)1 (Ino-P)1. Reaction R05917: G00143 + H2O <=> G00144 + Acetate [EC 3.5.1.89]. Catalysed by N-acetylglucosaminylphosphatidylinositol deacetylase (PIGL, K03434).
Step 3: (GlcN)1 (Ino-P)1 <=> (GlcN)1 (Ino(acyl)-P)1. Reaction R05918: G00144 + Palmitoyl-CoA <=> G00145 + CoA [EC 2.3.-.-]. Catalysed by glucosaminylphosphatidylinositol acyltransferase (PIGW, K05283).
Step 4: (GlcN)1 (Ino(acyl)-P)1 <=> (GlcN)1 (Ino(acyl)-P)1 (Man)1. Reaction R05919: Dolichyl phosphate D-mannose + G00145 <=> Dolichyl phosphate + G00146 [EC 2.4.1.-]. Catalysed by GPI mannosyltransferase 1 subunit M (PIGM, K05284); GPI mannosyltransferase 1 subunit X (PIGX, K07541).
Step 5: (GlcN)1 (Ino(acyl)-P)1 (Man)1 <=> (GlcN)1 (Ino(acyl)-P)1 (Man)2. Reaction R12350: G00146 + Dolichyl phosphate D-mannose <=> G13128 + Dolichyl phosphate [EC 2.4.1.-]. Catalysed by GPI mannosyltransferase 2 (PIGV, K07542); GPI mannosyltransferase 2 subunit PGA1 (PGA1, K27880).
Step 6: (GlcN)1 (Ino(acyl)-P)1 (Man)2 <=> (GlcN)1 (Ino(acyl)-P)1 (Man)2 (EtN)1 (P)1. Reaction R12351: G13128 + Phosphatidylethanolamine <=> G00148 + 1,2-Diacyl-sn-glycerol [EC 2.7.-.-]. Catalysed by GPI ethanolamine phosphate transferase 1 (PIGN, K05285).
Step 7: (GlcN)1 (Ino(acyl)-P)1 (Man)2 (EtN)1 (P)1 <=> (GlcN)1 (Ino(acyl)-P)1 (Man)3 (EtN)1 (P)1. Reaction R05922: Dolichyl phosphate D-mannose + G00148 <=> Dolichyl phosphate + G00149 [EC 2.4.1.-]. Catalysed by GPI mannosyltransferase 3 (PIGB, K05286).
Step 8: (GlcN)1 (Ino(acyl)-P)1 (Man)3 (EtN)1 (P)1 <=> (GlcN)1 (Ino(acyl)-P)1 (Man)3 (EtN)2 (P)2. Reaction R08107: Phosphatidylethanolamine + G00149 <=> 1,2-Diacyl-sn-glycerol + G13044 [EC 2.7.-.-]. Catalysed by GPI ethanolamine phosphate transferase 2/3 subunit F (PIGF, K05287); GPI ethanolamine phosphate transferase 3 subunit O (PIGO, K05288).
Step 9: (GlcN)1 (Ino(acyl)-P)1 (Man)3 (EtN)2 (P)2 <=> (GlcN)1 (Ino(acyl)-P)1 (Man)3 (EtN)3 (P)3. Reaction R12702: Phosphatidylethanolamine + G13044 <=> 1,2-Diacyl-sn-glycerol + G13152 [EC 2.7.-.-]. Catalysed by GPI ethanolamine phosphate transferase 2/3 subunit F (PIGF, K05287); ethanolamine phosphate transferase 2 subunit G (PIGG, GPI7, K05310).

Menaquinone biosynthesis, chorismate (+ polyprenyl-PP) => menaquinol (module M00116):
Step 1: Chorismate <=> Isochorismate. Reaction R01717 (pchA, entC, menF, PHYLLO), as in step 1 of module M00932.
Step 2: Isochorismate <=> 2-Succinyl-5-enolpyruvyl-6-hydroxy-3-cyclohexene-1-carboxylate. Reaction R08165 (menD, PHYLLO), as in step 2 of module M00932.
Step 3: 2-Succinyl-5-enolpyruvyl-6-hydroxy-3-cyclohexene-1-carboxylate <=> (1R,6R)-6-Hydroxy-2-succinylcyclohexa-2,4-diene-1-carboxylate. Reaction R08166 (menH, PHYLLO), as in step 3 of module M00932.
Step 4: (1R,6R)-6-Hydroxy-2-succinylcyclohexa-2,4-diene-1-carboxylate <=> 2-Succinylbenzoate. Reaction R04031 (menC, PHYLLO), as in step 4 of module M00932.
Step 5: 2-Succinylbenzoate <=> 2-Succinylbenzoyl-CoA. Reaction R04030 (menE, AAE14), as in step 5 of module M00932.
Step 6: 2-Succinylbenzoyl-CoA <=> 1,4-Dihydroxy-2-naphthoyl-CoA. Reaction R07263 (menB), as in step 6 of module M00932.
Step 7: 1,4-Dihydroxy-2-naphthoyl-CoA <=> 1,4-Dihydroxy-2-naphthoate. Reaction R07262 (1,4-dihydroxy-2-naphthoyl-CoA hydrolase, menI), as in step 7 of module M00932.
Step 8: 1,4-Dihydroxy-2-naphthoate + all-trans-Polyprenyl diphosphate <=> Demethylmenaquinol. Reaction R10757: all-trans-Polyprenyl diphosphate + 1,4-Dihydroxy-2-naphthoate <=> Demethylmenaquinol + Diphosphate + CO2 [EC 2.5.1.74]. Catalysed by 1,4-dihydroxy-2-naphthoate polyprenyltransferase (menA, K02548).
Step 9: Demethylmenaquinol <=> Menaquinol. Reaction R09736: Demethylmenaquinol + S-Adenosyl-L-methionine <=> Menaquinol + S-Adenosyl-L-homocysteine [EC 2.1.1.163]. Catalysed by demethylmenaquinone methyltransferase / 2-methoxy-6-polyprenyl-1,4-benzoquinol methylase (ubiE, K03183).

Ubiquinone biosynthesis, prokaryotes, chorismate (+ polyprenyl-PP) => ubiquinol (module M00117):
Step 1: Chorismate <=> 4-Hydroxybenzoate. Reaction R01302: 4-Hydroxybenzoate + Pyruvate <=> Chorismate [EC 4.1.3.40]. Catalysed by chorismate lyase (ubiC, K03181); chorismate lyase / 3-hydroxybenzoate synthase (xanB2, K18240).
Step 2: 4-Hydroxybenzoate + all-trans-Polyprenyl diphosphate <=> 4-Hydroxy-3-polyprenylbenzoate. Reaction R05000: all-trans-Polyprenyl diphosphate + 4-Hydroxybenzoate <=> 4-Hydroxy-3-polyprenylbenzoate + Diphosphate [EC 2.5.1.39]. Catalysed by 4-hydroxybenzoate polyprenyltransferase (ubiA, K03179); 4-hydroxybenzoate polyprenyltransferase (COQ2, K06125).
Step 3: 4-Hydroxy-3-polyprenylbenzoate <=> 2-Polyprenylphenol. Reaction R04985: 2-Polyprenylphenol + CO2 <=> 4-Hydroxy-3-polyprenylbenzoate [EC 4.1.1.98]. Catalysed by 4-hydroxy-3-polyprenylbenzoate decarboxylase (ubiD, K03182); flavin prenyltransferase (ubiX, bsdB, K03186).
Step 4: 2-Polyprenylphenol <=> 2-Polyprenyl-6-hydroxyphenol. Reaction R08768: 2-Polyprenylphenol + NADPH + H+ + Oxygen <=> 2-Polyprenyl-6-hydroxyphenol + NADP+ + H2O [EC 1.14.13.240, 1.14.13.-]. Catalysed by 2-polyprenylphenol 6-hydroxylase (ubiI, K18800).
Step 5: 2-Polyprenyl-6-hydroxyphenol <=> 2-Polyprenyl-6-methoxyphenol. Reaction R08769: 2-Polyprenyl-6-hydroxyphenol + S-Adenosyl-L-methionine <=> 2-Polyprenyl-6-methoxyphenol + S-Adenosyl-L-homocysteine [EC 2.1.1.222]. Catalysed by 2-polyprenyl-6-hydroxyphenyl methylase / 3-demethylubiquinone-9 3-methyltransferase (ubiG, K00568).
Step 6: 2-Polyprenyl-6-methoxyphenol <=> 2-Methoxy-6-all-trans-polyprenyl-1,4-benzoquinol. Reaction R12658: 2-Polyprenyl-6-methoxyphenol + Oxygen <=> 2-Methoxy-6-all-trans-polyprenyl-1,4-benzoquinol + H2O [EC 1.14.13.-]. Catalysed by 2-octaprenyl-6-methoxyphenol hydroxylase (ubiH, K03185).
Step 7: 2-Methoxy-6-all-trans-polyprenyl-1,4-benzoquinol <=> 5-Methoxy-2-methyl-3-(all-trans-polyprenyl)benzene-1,4-diol. Reaction R09737: S-Adenosyl-L-methionine + 2-Methoxy-6-all-trans-polyprenyl-1,4-benzoquinol <=> S-Adenosyl-L-homocysteine + 5-Methoxy-2-methyl-3-(all-trans-polyprenyl)benzene-1,4-diol [EC 2.1.1.201]. Catalysed by demethylmenaquinone methyltransferase / 2-methoxy-6-polyprenyl-1,4-benzoquinol methylase (ubiE, K03183); 2-methoxy-6-polyprenyl-1,4-benzoquinol methylase (COQ5, K06127).
Step 8: 5-Methoxy-2-methyl-3-(all-trans-polyprenyl)benzene-1,4-diol <=> 3-Demethylubiquinol. Reaction R12067: 5-Methoxy-2-methyl-3-(all-trans-polyprenyl)benzene-1,4-diol + Reduced acceptor + Oxygen <=> 3-Demethylubiquinol + Acceptor + H2O [EC 1.14.99.60]. Catalysed by 3-demethoxyubiquinol 3-hydroxylase (ubiF, K03184); 3-demethoxyubiquinol 3-hydroxylase (coq7, K06134).
Step 9: 3-Demethylubiquinol <=> Ubiquinol. Reaction R12657: S-Adenosyl-L-methionine + 3-Demethylubiquinol <=> S-Adenosyl-L-homocysteine + Ubiquinol [EC 2.1.1.64]. Catalysed by 2-polyprenyl-6-hydroxyphenyl methylase / 3-demethylubiquinone-9 3-methyltransferase (ubiG, K00568).

Lysine biosynthesis, acetyl-DAP pathway, aspartate => lysine (module M00525):
Step 1: L-Aspartate <=> 4-Phospho-L-aspartate. Reaction R00480: ATP + L-Aspartate <=> ADP + 4-Phospho-L-aspartate [EC 2.7.2.4]. Catalysed by aspartate kinase (lysC, K00928); bifunctional aspartokinase / homoserine dehydrogenase 1 (thrA, K12524); bifunctional aspartokinase / homoserine dehydrogenase 2 (metL, K12525); bifunctional diaminopimelate decarboxylase / aspartate kinase (lysAC, K12526).
Step 2: 4-Phospho-L-aspartate <=> L-Aspartate 4-semialdehyde. Reaction R02291: L-Aspartate 4-semialdehyde + Orthophosphate + NADP+ <=> 4-Phospho-L-aspartate + NADPH + H+ [EC 1.2.1.11]. Catalysed by aspartate-semialdehyde dehydrogenase (asd, K00133).
Step 3: L-Aspartate 4-semialdehyde <=> (2S,4S)-4-Hydroxy-2,3,4,5-tetrahydrodipicolinate. Reaction R10147: L-Aspartate 4-semialdehyde + Pyruvate <=> (2S,4S)-4-Hydroxy-2,3,4,5-tetrahydrodipicolinate + H2O [EC 4.3.3.7]. Catalysed by 4-hydroxy-tetrahydrodipicolinate synthase (dapA, K01714).
Step 4: (2S,4S)-4-Hydroxy-2,3,4,5-tetrahydrodipicolinate <=> 2,3,4,5-Tetrahydrodipicolinate. Reaction R04198: 2,3,4,5-Tetrahydrodipicolinate + NAD+ + H2O <=> (2S,4S)-4-Hydroxy-2,3,4,5-tetrahydrodipicolinate + NADH + H+ [EC 1.17.1.8]. Catalysed by 4-hydroxy-tetrahydrodipicolinate reductase (dapB, K00215). Alternatively: Reaction R04199: 2,3,4,5-Tetrahydrodipicolinate + NADP+ + H2O <=> (2S,4S)-4-Hydroxy-2,3,4,5-tetrahydrodipicolinate + NADPH + H+ [EC 1.17.1.8]. Catalysed by 4-hydroxy-tetrahydrodipicolinate reductase (dapB, K00215).
Step 5: 2,3,4,5-Tetrahydrodipicolinate <=> N-Acetyl-L-2-amino-6-oxopimelate. Reaction R04364: 2,3,4,5-Tetrahydrodipicolinate + Acetyl-CoA + H2O <=> N-Acetyl-L-2-amino-6-oxopimelate + CoA [EC 2.3.1.89, 2.3.1.-]. Catalysed by tetrahydrodipicolinate N-acetyltransferase (dapH, dapD, K05822).
Step 6: N-Acetyl-L-2-amino-6-oxopimelate <=> N6-Acetyl-LL-2,6-diaminoheptanedioate. Reaction R04467: N6-Acetyl-LL-2,6-diaminoheptanedioate + 2-Oxoglutarate <=> N-Acetyl-L-2-amino-6-oxopimelate + L-Glutamate [EC 2.6.1.-]. Catalysed by aminotransferase (patA, K00841).
Step 7: N6-Acetyl-LL-2,6-diaminoheptanedioate <=> LL-2,6-Diaminoheptanedioate. Reaction R02733: N6-Acetyl-LL-2,6-diaminoheptanedioate + H2O <=> Acetate + LL-2,6-Diaminoheptanedioate [EC 3.5.1.47]. Catalysed by N-acetyldiaminopimelate deacetylase (dapL, K05823).
Step 8: Reaction R02735: LL-2,6-Diaminoheptanedioate <=> meso-2,6-Diaminoheptanedioate [EC 5.1.1.7]. Catalysed by diaminopimelate epimerase (dapF, K01778).
Step 9: meso-2,6-Diaminoheptanedioate <=> L-Lysine. Reaction R00451: meso-2,6-Diaminoheptanedioate <=> L-Lysine + CO2 [EC 4.1.1.20]. Catalysed by diaminopimelate decarboxylase (lysA, K01586); bifunctional diaminopimelate decarboxylase / aspartate kinase (lysAC, K12526).

Glucuronate pathway (uronate pathway) (module M00014):
Step 1: UDP-glucose <=> UDP-glucuronate. Reaction R00286: UDP-glucose + H2O + 2 NAD+ <=> UDP-glucuronate + 2 NADH + 2 H+ [EC 1.1.1.22]. Catalysed by UDPglucose 6-dehydrogenase (UGDH, ugd, K00012).
Step 2: UDP-glucuronate <=> beta-D-Glucuronoside. Reaction R01383: UDP-glucuronate + ROH <=> UDP + beta-D-Glucuronoside [EC 2.4.1.17]. Catalysed by glucuronosyltransferase (UGT, K00699).
Step 3: beta-D-Glucuronoside <=> D-Glucuronate. Reaction R01478: H2O + beta-D-Glucuronoside <=> D-Glucuronate + Alcohol [EC 3.2.1.31]. Catalysed by beta-glucuronidase (uidA, GUSB, K01195); klotho (KL, K14756).
Step 4: D-Glucuronate <=> L-Gulonate. Reaction R01481: L-Gulonate + NADP+ <=> D-Glucuronate + NADPH + H+ [EC 1.1.1.19, 1.1.1.2]. Catalysed by alcohol dehydrogenase (NADP+) (AKR1A1, adh, K00002).
Step 5: L-Gulonate <=> 3-Dehydro-L-gulonate. Reaction R02640: L-Gulonate + NAD+ <=> 3-Dehydro-L-gulonate + NADH + H+ [EC 1.1.1.45]. Catalysed by L-gulonate 3-dehydrogenase (CRYL1, K13247).
Step 6: 3-Dehydro-L-gulonate <=> L-Xylulose. Reaction R01905: 3-Dehydro-L-gulonate <=> L-Xylulose + CO2 [EC 4.1.1.34]. Catalysed by dehydro-L-gulonate decarboxylase (C11ORF54, BKGD, K28954).
Step 7: L-Xylulose <=> Xylitol. Reaction R01904: Xylitol + NADP+ <=> L-Xylulose + NADPH + H+ [EC 1.1.1.10]. Catalysed by L-xylulose reductase (DCXR, K03331); L-xylulose reductase (LXRA, K25879); L-xylulose reductase (LXR3, K28606).
Step 8: Xylitol <=> D-Xylulose. Reaction R01896: Xylitol + NAD+ <=> D-Xylulose + NADH + H+ [EC 1.1.1.14, 1.1.1.9]. Catalysed by L-iditol 2-dehydrogenase (SORD, gutB, K00008); D-xylulose reductase (K05351).
Step 9: D-Xylulose <=> D-Xylulose 5-phosphate. Reaction R01639: ATP + D-Xylulose <=> ADP + D-Xylulose 5-phosphate [EC 2.7.1.17]. Catalysed by xylulokinase (xylB, XYLB, K00854).

Lysine biosynthesis, succinyl-DAP pathway, aspartate => lysine (module M00016):
Step 1: L-Aspartate <=> 4-Phospho-L-aspartate. Reaction R00480 (lysC, thrA, metL, lysAC), as in step 1 of module M00525.
Step 2: 4-Phospho-L-aspartate <=> L-Aspartate 4-semialdehyde. Reaction R02291 (asd), as in step 2 of module M00525.
Step 3: L-Aspartate 4-semialdehyde <=> (2S,4S)-4-Hydroxy-2,3,4,5-tetrahydrodipicolinate. Reaction R10147 (dapA), as in step 3 of module M00525.
Step 4: (2S,4S)-4-Hydroxy-2,3,4,5-tetrahydrodipicolinate <=> 2,3,4,5-Tetrahydrodipicolinate. Reaction R04198 (dapB), as in step 4 of module M00525. Alternatively: Reaction R04199 (dapB), as in step 4 of module M00525.
Step 5: 2,3,4,5-Tetrahydrodipicolinate <=> N-Succinyl-2-L-amino-6-oxoheptanedioate. Reaction R04365: Succinyl-CoA + 2,3,4,5-Tetrahydrodipicolinate + H2O <=> CoA + N-Succinyl-2-L-amino-6-oxoheptanedioate [EC 2.3.1.117]. Catalysed by 2,3,4,5-tetrahydropyridine-2,6-dicarboxylate N-succinyltransferase (dapD, K00674).
Step 6: N-Succinyl-2-L-amino-6-oxoheptanedioate <=> N-Succinyl-LL-2,6-diaminoheptanedioate. Reaction R04475: N-Succinyl-LL-2,6-diaminoheptanedioate + 2-Oxoglutarate <=> N-Succinyl-2-L-amino-6-oxoheptanedioate + L-Glutamate [EC 2.6.1.17]. Catalysed by acetylornithine/N-succinyldiaminopimelate aminotransferase (argD, K00821); N-succinyldiaminopimelate aminotransferase (dapC, K14267).
Step 7: N-Succinyl-LL-2,6-diaminoheptanedioate <=> LL-2,6-Diaminoheptanedioate. Reaction R02734: N-Succinyl-LL-2,6-diaminoheptanedioate + H2O <=> Succinate + LL-2,6-Diaminoheptanedioate [EC 3.5.1.18]. Catalysed by succinyl-diaminopimelate desuccinylase (dapE, K01439).
Step 8: LL-2,6-Diaminoheptanedioate <=> meso-2,6-Diaminoheptanedioate. Reaction R02735 (dapF), as in step 8 of module M00525.
Step 9: meso-2,6-Diaminoheptanedioate <=> L-Lysine. Reaction R00451 (lysA, lysAC), as in step 9 of module M00525.

Methionine biosynthesis, aspartate => homoserine => methionine (module M00017):
Step 1: L-Aspartate <=> 4-Phospho-L-aspartate. Reaction R00480 (lysC, thrA, metL, lysAC), as in step 1 of module M00525.
Step 2: 4-Phospho-L-aspartate <=> L-Aspartate 4-semialdehyde. Reaction R02291 (asd), as in step 2 of module M00525.
Step 3: L-Aspartate 4-semialdehyde <=> L-Homoserine. Reaction R01773: L-Homoserine + NAD+ <=> L-Aspartate 4-semialdehyde + NADH + H+ [EC 1.1.1.3]. Catalysed by homoserine dehydrogenase (hom, K00003); bifunctional aspartokinase / homoserine dehydrogenase 1 (thrA, K12524); bifunctional aspartokinase / homoserine dehydrogenase 2 (metL, K12525). Alternatively: Reaction R01775: L-Homoserine + NADP+ <=> L-Aspartate 4-semialdehyde + NADPH + H+ [EC 1.1.1.3]. Catalysed by homoserine dehydrogenase (hom, K00003); bifunctional aspartokinase / homoserine dehydrogenase 1 (thrA, K12524); bifunctional aspartokinase / homoserine dehydrogenase 2 (metL, K12525).
Step 4: L-Homoserine <=> O-Succinyl-L-homoserine. Reaction R01777: Succinyl-CoA + L-Homoserine <=> CoA + O-Succinyl-L-homoserine [EC 2.3.1.46]. Catalysed by homoserine O-acetyltransferase/O-succinyltransferase (metX, K00641); homoserine O-succinyltransferase/O-acetyltransferase (metA, K00651).
Step 5: O-Succinyl-L-homoserine <=> L-Cystathionine. Reaction R03260: O-Succinyl-L-homoserine + L-Cysteine <=> L-Cystathionine + Succinate [EC 2.5.1.48]. Catalysed by cystathionine gamma-synthase (metB, K01739).
Step 6: From the product of step 3: L-Homoserine <=> O-Phospho-L-homoserine. Reaction R01771: ATP + L-Homoserine <=> ADP + O-Phospho-L-homoserine [EC 2.7.1.39]. Catalysed by homoserine kinase (thrB, K00872); phosphoserine / homoserine phosphotransferase (thrH, K02203); homoserine kinase type II (thrB2, K02204).
Step 7: O-Phospho-L-homoserine <=> L-Cystathionine. Reaction R13363: O-Phospho-L-homoserine + L-Cysteine <=> L-Cystathionine + Orthophosphate [EC 2.5.1.160]. Catalysed by plant cystathionine gamma-synthase (CGS1, K27857).
Step 8: L-Cystathionine <=> L-Homocysteine. Reaction R01286: L-Cystathionine + H2O <=> L-Homocysteine + Ammonia + Pyruvate [EC 4.4.1.13]. Catalysed by kynurenine---oxoglutarate transaminase / cysteine-S-conjugate beta-lyase / glutamine---phenylpyruvate transaminase (CCBL, K00816); cysteine-S-conjugate beta-lyase (metC, K01760); cysteine-S-conjugate beta-lyase (patB, malY, K14155).
Step 9: L-Homocysteine <=> L-Methionine. Reaction R00946: 5-Methyltetrahydrofolate + L-Homocysteine <=> Tetrahydrofolate + L-Methionine [EC 2.1.1.13]. Catalysed by 5-methyltetrahydrofolate--homocysteine methyltransferase (metH, MTR, K00548); methionine synthase / methylenetetrahydrofolate reductase (NADH) (yitJ, K24042). Alternatively: Reaction R04405: 5-Methyltetrahydropteroyltri-L-glutamate + L-Homocysteine <=> Tetrahydropteroyltri-L-glutamate + L-Methionine [EC 2.1.1.14]. Catalysed by 5-methyltetrahydropteroyltriglutamate--homocysteine methyltransferase (metE, K00549).

Cobalamin biosynthesis, cobyrinate a,c-diamide => cobalamin (module M00122):
Step 1: Cob(II)yrinate a,c diamide <=> Adenosyl cobyrinate a,c diamide. Reaction R12184: 2 ATP + 2 Cob(II)yrinate a,c diamide + [Reduced NADPH---hemoprotein reductase] <=> 2 Triphosphate + 2 Adenosyl cobyrinate a,c diamide + [Oxidized NADPH---hemoprotein reductase] [EC 2.5.1.17]. Catalysed by cob(I)alamin adenosyltransferase (MMAB, pduO, K00798); cob(I)alamin adenosyltransferase (cobA, btuR, K19221).
Step 2: Adenosyl cobyrinate a,c diamide <=> Adenosyl cobyrinate hexaamide. Reaction R05225: Adenosyl cobyrinate a,c diamide + 4 L-Glutamine + 4 ATP + 4 H2O <=> Adenosyl cobyrinate hexaamide + 4 L-Glutamate + 4 Orthophosphate + 4 ADP [EC 6.3.5.10]. Catalysed by adenosylcobyric acid synthase (cobQ, cbiP, K02232).
Step 3: Adenosyl cobyrinate hexaamide <=> Adenosyl cobinamide. Reaction R07302: ATP + Adenosyl cobyrinate hexaamide + (R)-1-Aminopropan-2-ol <=> ADP + Orthophosphate + Adenosyl cobinamide [EC 6.3.1.10]. Catalysed by cobalamin biosynthesis protein CobC (cobC1, cobC, K02225); adenosylcobinamide-phosphate synthase (cbiB, cobD, K02227).
Step 4: Adenosyl cobinamide <=> Adenosyl cobinamide phosphate. Reaction R05221: Adenosyl cobinamide + ATP <=> Adenosyl cobinamide phosphate + ADP [EC 2.7.1.156]. Catalysed by adenosylcobinamide kinase / adenosylcobinamide-phosphate guanylyltransferase (cobP, cobU, K02231). Alternatively: Reaction R06558: Adenosyl cobinamide + GTP <=> Adenosyl cobinamide phosphate + GDP [EC 2.7.1.156]. Catalysed by adenosylcobinamide kinase / adenosylcobinamide-phosphate guanylyltransferase (cobP, cobU, K02231).
- Alternative to steps 3-4: Adenosyl cobyrinate hexaamide <=> Adenosyl cobinamide phosphate. Reaction R06529: Adenosyl cobyrinate hexaamide + D-1-Aminopropan-2-ol O-phosphate + ATP <=> Adenosyl cobinamide phosphate + ADP + Orthophosphate [EC 6.3.1.10]. Catalysed by cobalamin biosynthesis protein CobC (cobC1, cobC, K02225); adenosylcobinamide-phosphate synthase (cbiB, cobD, K02227).
Step 5: Adenosyl cobinamide phosphate <=> Adenosine-GDP-cobinamide. Reaction R05222: Adenosyl cobinamide phosphate + GTP <=> Adenosine-GDP-cobinamide + Diphosphate [EC 2.7.7.62]. Catalysed by adenosylcobinamide kinase / adenosylcobinamide-phosphate guanylyltransferase (cobP, cobU, K02231); adenosylcobinamide-phosphate guanylyltransferase (cobY, K19712).
Step 6: New starting compound: Dimethylbenzimidazole <=> N1-(5-Phospho-alpha-D-ribosyl)-5,6-dimethylbenzimidazole. Reaction R04148: Nicotinate D-ribonucleotide + Dimethylbenzimidazole <=> Nicotinate + N1-(5-Phospho-alpha-D-ribosyl)-5,6-dimethylbenzimidazole + H+ [EC 2.4.2.21]. Catalysed by nicotinate-nucleotide--dimethylbenzimidazole phosphoribosyltransferase (cobU, cobT, K00768).
Step 7: N1-(5-Phospho-alpha-D-ribosyl)-5,6-dimethylbenzimidazole <=> alpha-Ribazole. Reaction R04594: N1-(5-Phospho-alpha-D-ribosyl)-5,6-dimethylbenzimidazole + H2O <=> alpha-Ribazole + Orthophosphate [EC 3.1.3.73]. Catalysed by alpha-ribazole phosphatase (cobC, phpB, K02226); ribonuclease H / adenosylcobalamin/alpha-ribazole phosphatase (rhnA-cobC, K22316).
Step 8: Adenosine-GDP-cobinamide + alpha-Ribazole <=> Cobamide coenzyme. Reaction R05223: Cobamide coenzyme + GMP <=> Adenosine-GDP-cobinamide + alpha-Ribazole [EC 2.7.8.26]. Catalysed by adenosylcobinamide-GDP ribazoletransferase (cobS, cobV, K02233).

Mithramycin biosynthesis, 4-demethylpremithramycinone => mithramycin (module M00782):
Step 1: 4-Demethylpremithramycinone <=> Premithramycinone. Reaction R06715: 4-Demethylpremithramycinone + S-Adenosyl-L-methionine <=> Premithramycinone + S-Adenosyl-L-homocysteine [EC 2.1.1.-]. Catalysed by O-methyltransferase (mtmMI, K15959).
Step 2: Premithramycinone <=> Premithramycin A1. Reaction R06716: Premithramycinone + dTDP-D-olivose <=> Premithramycin A1 + dTDP [EC 2.4.1.-]. Catalysed by glycosyltransferase (mtmGIV, K15960).
Step 3: Premithramycin A1 <=> Premithramycin A2'. Reaction R06717: Premithramycin A1 + dTDP-D-oliose <=> Premithramycin A2' + dTDP [EC 2.4.1.-]. Catalysed by glycosyltransferase (mtmGIII, K15961).
Step 4: Premithramycin A2' <=> Premithramycin A3'. Reaction R06718: Premithramycin A2' + dTDP-D-mycarose <=> Premithramycin A3' + dTDP. Catalysed by glycosyltransferase (mtmGIV, K15960); D-mycarose 3-C-methyltransferase (mtmC, K15962).
Step 5: Premithramycin A3' <=> Premithramycin A3. Reaction R06719: Premithramycin A3' + S-Adenosyl-L-methionine <=> Premithramycin A3 + S-Adenosyl-L-homocysteine [EC 2.1.1.-]. Catalysed by C-methyltransferase (mtmMII, K15963).
Step 6: Premithramycin A3 <=> 3A-Deolivosylpremithramycin B. Reaction R09351: Premithramycin A3 + dTDP-D-olivose <=> 3A-Deolivosylpremithramycin B + dTDP [EC 2.4.1.-]. Catalysed by glycosyltransferase (mtmGI, K15964).
Step 7: 3A-Deolivosylpremithramycin B <=> Premithramycin B. Reaction R09352: 3A-Deolivosylpremithramycin B + dTDP-D-olivose <=> Premithramycin B + dTDP [EC 2.4.1.-]. Catalysed by glycosyltransferase (mtmGII, K15965).
Step 8: Premithramycin B <=> Mithramycin DK. Reaction R09353: Premithramycin B + NADPH + H+ + Oxygen <=> Mithramycin DK + NADP+ + CO2 [EC 1.14.13.-]. Catalysed by monooxygenase (mtmOIV, K15966).
Step 9: Reaction R09354: Mithramycin DK <=> Mithramycin. Catalysed by ketoreductase (mtmW, K15967).

Trans-cinnamate degradation, trans-cinnamate => acetyl-CoA (module M00545):
Step 1: trans-Cinnamate <=> cis-3-(3-Carboxyethenyl)-3,5-cyclohexadiene-1,2-diol. Reaction R06783: trans-Cinnamate + Oxygen + NADH + H+ <=> cis-3-(3-Carboxyethenyl)-3,5-cyclohexadiene-1,2-diol + NAD+ [EC 1.14.12.19]. Catalysed by 3-phenylpropionate/trans-cinnamate dioxygenase ferredoxin reductase component (hcaD, K00529); 3-phenylpropionate/trans-cinnamate dioxygenase subunit alpha (hcaE, hcaA1, K05708); 3-phenylpropionate/trans-cinnamate dioxygenase subunit beta (hcaF, hcaA2, K05709); 3-phenylpropionate/trans-cinnamate dioxygenase ferredoxin component (hcaC, K05710).
Step 2: cis-3-(3-Carboxyethenyl)-3,5-cyclohexadiene-1,2-diol <=> trans-2,3-Dihydroxycinnamate. Reaction R06785: cis-3-(3-Carboxyethenyl)-3,5-cyclohexadiene-1,2-diol + NAD+ <=> trans-2,3-Dihydroxycinnamate + NADH + H+ [EC 1.3.1.87]. Catalysed by 2,3-dihydroxy-2,3-dihydrophenylpropionate dehydrogenase (hcaB, K05711).
Step 3: From the substrate of step 1: Reaction R06781: trans-Cinnamate <=> trans-3-Hydroxycinnamate.
Step 4: trans-3-Hydroxycinnamate <=> trans-2,3-Dihydroxycinnamate. Reaction R06787: trans-3-Hydroxycinnamate + Oxygen + NADH + H+ <=> trans-2,3-Dihydroxycinnamate + H2O + NAD+ [EC 1.14.13.127]. Catalysed by 3-(3-hydroxy-phenyl)propionate hydroxylase (mhpA, K05712).
Step 5: trans-2,3-Dihydroxycinnamate <=> 2-Hydroxy-6-ketononatrienedioate. Reaction R06788: trans-2,3-Dihydroxycinnamate + Oxygen <=> 2-Hydroxy-6-ketononatrienedioate [EC 1.13.11.16]. Catalysed by 2,3-dihydroxyphenylpropionate 1,2-dioxygenase (mhpB, K05713).
Step 6: 2-Hydroxy-6-ketononatrienedioate <=> 2-Hydroxy-2,4-pentadienoate. Reaction R06789: 2-Hydroxy-6-ketononatrienedioate + H2O <=> 2-Hydroxy-2,4-pentadienoate + Fumarate [EC 3.7.1.14]. Catalysed by 2-hydroxy-6-oxonona-2,4-dienedioate hydrolase (mhpC, K05714).
Step 7: 2-Hydroxy-2,4-pentadienoate <=> 4-Hydroxy-2-oxopentanoate. Reaction R02601 (mhpD, bphH), as in step 5 of module M00569.
Step 8: 4-Hydroxy-2-oxopentanoate <=> Acetaldehyde. Reaction R00750 (mhpE, bphI), as in step 6 of module M00569.
Step 9: Acetaldehyde <=> Acetyl-CoA. Reaction R00228 (acetaldehyde dehydrogenase (acetylating), eutE, adhE, mhpF, bphJ), as in step 7 of module M00569.

Xylene degradation, xylene => methylbenzoate (module M00537):
Step 1: p-Xylene <=> 4-Methylbenzyl alcohol. Reaction R05288: p-Xylene + Oxygen + 2 Reduced ferredoxin + 2 H+ <=> 4-Methylbenzyl alcohol + 2 Oxidized ferredoxin + H2O [EC 1.14.15.26]. Catalysed by toluene methyl-monooxygenase (xylM, K15757); toluene methyl-monooxygenase electron transfer component (xylA, K15758).
Step 2: 4-Methylbenzyl alcohol <=> p-Tolualdehyde. Reaction R05282: 4-Methylbenzyl alcohol + NAD+ <=> p-Tolualdehyde + NADH + H+ [EC 1.1.1.90]. Catalysed by aryl-alcohol dehydrogenase (K00055).
Step 3: p-Tolualdehyde <=> Toluate. Reaction R05289: p-Tolualdehyde + NADP+ + H2O <=> Toluate + NADPH + H+ [EC 1.2.1.28, 1.2.1.7]. Catalysed by benzaldehyde dehydrogenase (NAD) (xylC, K00141).
Step 4: New starting compound: o-Xylene <=> 2-Methylbenzyl alcohol. Reaction R05442: o-Xylene + Oxygen + 2 Reduced ferredoxin + 2 H+ <=> 2-Methylbenzyl alcohol + 2 Oxidized ferredoxin + H2O [EC 1.14.15.26]. Catalysed by toluene methyl-monooxygenase (xylM, K15757); toluene methyl-monooxygenase electron transfer component (xylA, K15758).
Step 5: 2-Methylbenzyl alcohol <=> 2-Methylbenzaldehyde. Reaction R05348: 2-Methylbenzyl alcohol + NAD+ <=> 2-Methylbenzaldehyde + NADH + H+ [EC 1.1.1.90]. Catalysed by aryl-alcohol dehydrogenase (K00055).
Step 6: 2-Methylbenzaldehyde <=> o-Toluate. Reaction R05663: 2-Methylbenzaldehyde + NADP+ + H2O <=> o-Toluate + NADPH + H+ [EC 1.2.1.28, 1.2.1.7]. Catalysed by benzaldehyde dehydrogenase (NAD) (xylC, K00141).
Step 7: New starting compound: m-Xylene <=> 3-Methylbenzyl alcohol. Reaction R05443: m-Xylene + Oxygen + 2 Reduced ferredoxin + 2 H+ <=> 3-Methylbenzyl alcohol + 2 Oxidized ferredoxin + H2O [EC 1.14.15.26]. Catalysed by toluene methyl-monooxygenase (xylM, K15757); toluene methyl-monooxygenase electron transfer component (xylA, K15758).
Step 8: 3-Methylbenzyl alcohol <=> 3-Methylbenzaldehyde. Reaction R05347: 3-Methylbenzyl alcohol + NAD+ <=> 3-Methylbenzaldehyde + NADH + H+ [EC 1.1.1.90]. Catalysed by aryl-alcohol dehydrogenase (K00055).
Step 9: 3-Methylbenzaldehyde <=> m-Methylbenzoate. Reaction R05664: 3-Methylbenzaldehyde + NADP+ + H2O <=> m-Methylbenzoate + NADPH + H+ [EC 1.2.1.28, 1.2.1.7]. Catalysed by benzaldehyde dehydrogenase (NAD) (xylC, K00141).

N-glycan biosynthesis, complex type (module M00075):
Step 1: (GlcNAc)3 (Man)5 (Asn)1 <=> (GlcNAc)3 (Man)3 (Asn)1. Reaction R05984: G00013 + 2 H2O <=> G00014 + 2 alpha-D-Mannose [EC 3.2.1.114]. Catalysed by alpha-mannosidase II (MAN2, K01231).
Step 2: (GlcNAc)3 (Man)3 (Asn)1 <=> (GlcNAc)4 (Man)3 (Asn)1. Reaction R05985: UDP-N-acetyl-D-glucosamine + G00014 <=> UDP + G00015 [EC 2.4.1.143]. Catalysed by alpha-1,6-mannosyl-glycoprotein beta-1,2-N-acetylglucosaminyltransferase (MGAT2, K00736).
Step 3: (GlcNAc)4 (Man)3 (Asn)1 <=> (GlcNAc)5 (Man)3 (Asn)1. Reaction R05986: UDP-N-acetyl-D-glucosamine + G00015 <=> UDP + G00019 [EC 2.4.1.144]. Catalysed by beta-1,4-mannosyl-glycoprotein beta-1,4-N-acetylglucosaminyltransferase (MGAT3, K00737).
Step 4: From the product of step 2: (GlcNAc)4 (Man)3 (Asn)1 <=> (GlcNAc)5 (Man)3 (Asn)1. Reaction R05987: UDP-N-acetyl-D-glucosamine + G00015 <=> UDP + G00020 [EC 2.4.1.145]. Catalysed by alpha-1,3-mannosylglycoprotein beta-1,4-N-acetylglucosaminyltransferase A/B (MGAT4A_B, K00738).
Step 5: (GlcNAc)5 (Man)3 (Asn)1 <=> (GlcNAc)6 (Man)3 (Asn)1. Reaction R05991: UDP-N-acetyl-D-glucosamine + G00020 <=> UDP + G00021 [EC 2.4.1.155]. Catalysed by alpha-1,3(6)-mannosylglycoprotein beta-1,6-N-acetyl-glucosaminyltransferase (MGAT5, K00744); mannosyl alpha-1,6-glycoprotein beta-1,6-N-acetyl-glucosaminyltransferase, isozyme B (MGAT5B, K09661).
Step 6: (GlcNAc)6 (Man)3 (Asn)1 <=> (GlcNAc)7 (Man)3 (Asn)1. Reaction R05992: UDP-N-acetyl-D-glucosamine + G00021 <=> UDP + G00022 [EC 2.4.1.201]. Catalysed by alpha-1,3-mannosylglycoprotein beta-1,4-N-acetylglucosaminyltransferase C (MGAT4C, K13748).
Step 7: From the product of step 2: (GlcNAc)4 (Man)3 (Asn)1 <=> Core fucose. Reaction R05988: GDP-L-fucose + G00015 <=> GDP + Core fucose [EC 2.4.1.68]. Catalysed by glycoprotein 6-alpha-L-fucosyltransferase (FUT8, K00717).
Step 8: Core fucose <=> (Gal)2 (GlcNAc)4 (LFuc)1 (Man)3 (Asn)1. Reaction R05989: 2 UDP-D-galactose + Core fucose <=> 2 UDP + G00017 [EC 2.4.1.38]. Catalysed by beta-1,4-galactosyltransferase 1 (B4GALT1, K07966); beta-1,4-galactosyltransferase 2 (B4GALT2, K07967); beta-1,4-galactosyltransferase 3 (B4GALT3, K07968).
